RNF216: innate immunity interactions
Curated in InnateDB. Organism: Homo sapiens.

KIR2DL4 physically associates with RNF216 (physical association; KIR2DL4 DNA). anti bait coimmunoprecipitation, epithelial cell, embryonic kidney cell line, PMID 21270397
KIR2DL4 physically associates with RNF216 (physical association; KIR2DL4 DNA). two hybrid, PMID 21270397